AMP biosynthesis via de novo pathway in Magnetococcus marinus (strain ATCC BAA-1437 / JCM 17883 / MC-1)

Class: Purine metabolism

Sub-pathway: AMP from IMP
Step 1 of 2: Adenylosuccinate synthetase, gene purA (Mmc1_1523), UniProt A0L7T9, EC 6.3.4.4
  IMP + L-aspartate + GTP = N(6)-(1,2-dicarboxyethyl)-AMP + GDP + phosphate + 2 H(+) [RHEA:15753]
  Cofactors: Mg(2+)
  Location: Cytoplasm
  Function: Plays an important role in the de novo pathway of purine nucleotide biosynthesis. Catalyzes the first committed step in the biosynthesis of AMP from IMP.
  Evidence for the pathway: by sequence model
